Type: protein
Organism: Homo sapiens

Targets:
[this protein] up-regulates Angiogenesis (phenotype) (indirect). PMID 19584257
[this protein] up-regulates the activity of Cell_migration (phenotype) (indirect). PMID 23647548
[this protein] up-regulates the activity of GNA15 by binding. PMID 37742189
[this protein] up-regulates the activity of GNAI1 by binding. PMID 33073183, PMID 35302493
[this protein] up-regulates the activity of GNAI2 by binding. PMID 33073183, PMID 35302493
[this protein] up-regulates the activity of GNAI3 by binding. PMID 33073183
[this protein] up-regulates the activity of GNAO1 by binding. PMID 37742189, PMID 35302493
[this protein] up-regulates the activity of GNAZ by binding. PMID 35302493

Regulator: CXCR4
Identifier: P61073
Protein name: C-X-C chemokine receptor type 4